Curated chemical-gene interactions, Comparative Toxicogenomics Database
Organism: Microtus ochrogaster

Interactions in context:
- the compound binds to and results in decreased activity of NR3C1 protein (PMID 15961248)

Compound: Mifepristone (MeSH D015735)
